# Phosphatidylinositol 3-kinase complex class IA, p110delta/p55alpha
Organism: Homo sapiens
Complex Portal accession: CPX-5984
Assembly: Heterodimer

Uses PI(4,5)P2 as a substrate to generate the product PI(3,4,5)P3 which initiates major signaling pathways downstream. Performs a central role in cellular signaling, mediating responses to growth factors and extracellular stimuli. Expressed predominantly in leukocytes, where it mediates immune responses. Gain-of-function mutations in the phosphoinositide 3-kinase (PI3K) genes PIK3CD and PIK3R1 can cause a combined immunodeficiency syndrome, referred to as activated PI3Kdelta syndrome (APDS).

Properties: PI3Ks are divided into 3 classes based on sequence homology between catalytic subunits and substrate specificity. The class I PI3Ksare further subdivided into two subclasses based on their regulatory subunits, with class IA consisting of three catalytic subunits (p110alpha (PIK3CA), beta(PIK3CB), and delta(PIK3CD)) which associate as obligate heterodimers with one of five different regulatory subunits (p85alpha (PIK3R1), p55alpha(PIK3R1), p50alpha(PIK3R1), p85beta(PIK3R2), and p55gamma(PIK3R3)) collectively referred to as p85, while the class IB consists of a single catalytic subunit, p110gamma (PIK3CG), that can associate with either of two regulatory subunits, p87 (PIK3R6) and p101(PIK3R5). The regulatory subunit maintains the catalytic subunit in an inactive state. Once RTKs are activated, the regulatory subunit binds phosphorylated sites on these receptors via its SH2 domain, leading to activation of the catalytic subunit.

Gene Ontology: B cell differentiation (GO:0030183); immune response (GO:0006955); T cell differentiation (GO:0030217); phosphatidylinositol 3-kinase complex, class IA (GO:0005943); 1-phosphatidylinositol-4-phosphate 3-kinase activity (GO:0035005)

Components:
1. PIK3CD (Phosphatidylinositol 4,5-bisphosphate 3-kinase catalytic subunit delta isoform, UniProt O00329), 1 copy
2. PIK3R1 (Phosphatidylinositol 3-kinase regulatory subunit alpha, UniProt P27986), 1 copy

Disease: Activated PIK3-delta syndrome [MONDO:0018338]: Activated PI3Kdelta syndrome (APDS; also called PASLI disease) is a primary immunodeficiency caused by hyperactive PI3Kdelta signalling and resultant T cell senescence and/or death and impaired antibody responses. APDS is generally characterized by recurrent sinopulmonary infections with structural lung damage, viraemia with herpes family viruses, lymphoproliferative disease and increased risk of B cell malignancies.
EC: 2.7.1.153
Rhea reactions: RHEA:21292
Reactome: R-HSA-1045152
PDB structures: 6pyr, 6pyu, 5ubt, 5m6u, 5vlr
hu.MAP: huMAP3_05061.1
Evidence: physical interaction evidence used in manual assertion (ECO:0000353)
References: PMID 20379207, PMID 24587488